Organism: Oleidesulfovibrio alaskensis (strain ATCC BAA-1058 / DSM 17464 / G20) (Desulfovibrio alaskensis)

Member: Cyclic pyranopterin monophosphate synthase, gene moaC (Dde_0249), UniProt Q316U6, EC 4.6.1.17
  (8S)-3',8-cyclo-7,8-dihydroguanosine 5'-triphosphate = cyclic pyranopterin phosphate + diphosphate [RHEA:49580]
  Evidence for the pathway: by sequence model

Pathway: molybdopterin biosynthesis (cofactor biosynthesis) in Oleidesulfovibrio alaskensis (strain ATCC BAA-1058 / DSM 17464 / G20) (Desulfovibrio alaskensis).
